(2R,6)-dimethylheptanoyl-CoA = (2S,6)-dimethylheptanoyl-CoA
Rhea reaction RHEA:46732

Participants:
- (2R,6)-dimethylheptanoyl-CoA [(2R)-2,6-dimethylheptanoyl-CoA(4−)]: CHEBI:86982; formula C30H48N7O17P3S, charge -4; SMILES CC(C)CCC[C@@H](C)C(=O)SCCNC(=O)CCNC(=O)[C@H](O)C(C)(C)COP(=O)([O-])OP(=O)([O-])OC[C@H]1O[C@@H](n2cnc3c(N)ncnc32)[C@H](O)[C@@H]1OP(=O)([O-])[O-]
- (2S,6)-dimethylheptanoyl-CoA [(2S)-2,6-dimethylheptanoyl-CoA(4−)]: CHEBI:86983; formula C30H48N7O17P3S, charge -4; SMILES CC(C)CCC[C@H](C)C(=O)SCCNC(=O)CCNC(=O)[C@H](O)C(C)(C)COP(=O)([O-])OP(=O)([O-])OC[C@H]1O[C@@H](n2cnc3c(N)ncnc32)[C@H](O)[C@@H]1OP(=O)([O-])[O-]
Reaction SMILES (left to right): CC(C)CCC[C@@H](C)C(=O)SCCNC(=O)CCNC(=O)[C@H](O)C(C)(C)COP(=O)([O-])OP(=O)([O-])OC[C@H]1O[C@@H](N2C=NC3=C2N=CN=C3N)[C@H](O)[C@@H]1OP(=O)([O-])[O-]>>CC(C)CCC[C@H](C)C(=O)SCCNC(=O)CCNC(=O)[C@H](O)C(C)(C)COP(=O)([O-])OP(=O)([O-])OC[C@H]1O[C@@H](N2C=NC3=C2N=CN=C3N)[C@H](O)[C@@H]1OP(=O)([O-])[O-]
Status: approved, chemically balanced.

Enzymes curated in Swiss-Prot (3 proteins, 3 organisms):
- Homo sapiens (Human): AMACR, Alpha-methylacyl-CoA racemase (Q9UHK6; physiological direction left-to-right; experimental; PMID:11060359)
- Mus musculus (Mouse): Amacr, Alpha-methylacyl-CoA racemase (O09174; physiological direction left-to-right; by similarity)
- Rattus norvegicus (Rat): Amacr, Alpha-methylacyl-CoA racemase (P70473; physiological direction left-to-right; by similarity)

Literature: PMID:11060359
